Organism: Arabidopsis thaliana

Ligands in cell-cell communication lists:
- GASA6 (Gibberellin-regulated protein 6): listed by PlantPhoneDB; from STRING
- PAP3 (Purple acid phosphatase 3): listed by PlantPhoneDB; from IntAct

Receptor: AT4G37220